PI3K pathway mutations are associated with longer time to local progression after radioembolization of colorectal liver metastases
PI3K pathway mutations are associated with longer time to local progression after radioembolization of colorectal liver metastases. Etay Ziv, et al. Oncotarget. 2017 Apr 4;8(14):23529-23538. PMC5410324, F1

Although pathways run in parallel there is cross-talk and feedback as well.

Candidate Homo sapiens genes, from OCR of the figure and alias matching: EGFR, PI3, BRAF
